Protein Synthesis: Arginine (SMP0111853, PW112896)

Organism: Homo sapiens
Category: Protein Pathway

Description
Protein synthesis is an essential life process that builds the important large amino acid macromolecules that function as enzymes, antibodies, and cellular structural components. Although synthesis begins with the transcription of DNA into RNA, this pathway depicts the reactions that occur during translation. Transcribed messenger RNA (mRNA), which contains the genetic code to direct protein synthesis, is transported out of the nucleus and becomes bound to ribosomes in the cytoplasm or endoplasmic reticulum. The amino acids required to assemble polypeptide chains are delivered to the ribosomes using transfer RNA (tRNA). Each tRNA molecule has both a binding site for a specific amino acid and a three-nucleotide sequence called the anticodon that forms three complementary base pairs with an mRNA codon. Charging or loading the appropriate amino acid onto its tRNA is carried out by an aminoacyl-tRNA synthetase (aaRS or ARS), also called tRNA-ligase. This enzyme catalyzes the esterification of an amino acid to one of all its compatible tRNAs to form an aminoacyl-tRNA. Each of the twenty amino acids has a corresponding aa-tRNA made by a specific aminoacyl-tRNA synthetase. Ribosomes match the anticodons of the charged tRNA molecules with successive codons of the mRNA. After a match is found, the ribosome transfers the amino acid from the matching tRNA onto the growing peptide chain via a reaction termed peptide condensation, and the tRNAs, no longer carrying amino acids, are released.

Proteins
60S ribosomal protein L10 (RPL10, P27635); 60S ribosomal protein L10a (RPL10A, P62906); 60S ribosomal protein L11 (RPL11, P62913); 60S ribosomal protein L12 (RPL12, P30050); 60S ribosomal protein L13 (RPL13, P26373); 60S ribosomal protein L13a (RPL13A, P40429); 60S ribosomal protein L14 (RPL14, P50914); 60S ribosomal protein L15 (RPL15, P61313); 60S ribosomal protein L17 (RPL17, P18621); 60S ribosomal protein L18 (RPL18, Q07020); 60S ribosomal protein L18a (RPL18A, Q02543); 60S ribosomal protein L19 (RPL19, P84098); 60S ribosomal protein L21 (RPL21, P46778); 60S ribosomal protein L23 (RPL23, P62829); 60S ribosomal protein L23a (RPL23A, P62750); 60S ribosomal protein L24 (RPL24, P83731); 60S ribosomal protein L26 (RPL26, P61254); 60S ribosomal protein L27 (RPL27, P61353); 60S ribosomal protein L27a (RPL27A, P46776); 60S ribosomal protein L28 (RPL28, P46779); 60S ribosomal protein L3 (RPL3, P39023); 60S ribosomal protein L30 (RPL30, P62888); 60S ribosomal protein L31 (RPL31, P62899); 60S ribosomal protein L32 (RPL32, P62910); 60S ribosomal protein L34 (RPL34, P49207); 60S ribosomal protein L35 (RPL35, P42766); 60S ribosomal protein L41 (RPL41, P62945); 60S ribosomal protein L5 (RPL5, P46777); 60S ribosomal protein L6 (RPL6, Q02878); 60S ribosomal protein L35a (RPL35A, P18077); 60S ribosomal protein L36 (RPL36, Q9Y3U8); 60S ribosomal protein L36a (RPL36A, P83881); 60S ribosomal protein L37 (RPL37, P61927); 60S ribosomal protein L37a (RPL37A, P61513); 60S ribosomal protein L38 (RPL38, P63173); 60S ribosomal protein L39 (RPL39, P62891); 60S ribosomal protein L4 (RPL4, P36578); Arginine--tRNA ligase, cytoplasmic (RARS1, P54136); Ubiquitin-60S ribosomal protein L40 (UBA52, P62987); 60S ribosomal protein L7 (RPL7, P18124); 60S ribosomal protein L7a (RPL7A, P62424); 60S ribosomal protein L8 (RPL8, P62917); 60S ribosomal protein L9 (RPL9, P32969); 60S acidic ribosomal protein P0 (RPLP0, P05388); 60S acidic ribosomal protein P1 (RPLP1, P05386); 60S acidic ribosomal protein P2 (RPLP2, P05387); 40S ribosomal protein S13 (RPS13, P62277); 40S ribosomal protein S12 (RPS12, P25398); 40S ribosomal protein S11 (RPS11, P62280); 40S ribosomal protein S10 (RPS10, P46783); 40S ribosomal protein S30 (FAU, P62861); 40S ribosomal protein S16 (RPS16, P62249); 40S ribosomal protein S15a (RPS15A, P62244); 40S ribosomal protein S15 (RPS15, P62841); 40S ribosomal protein S14 (RPS14, P62263); 40S ribosomal protein S23 (RPS23, P62266); 40S ribosomal protein S27 (RPS27, P42677); 40S ribosomal protein S21 (RPS21, P63220); 40S ribosomal protein S20 (RPS20, P60866); 40S ribosomal protein S2 (RPS2, P15880); 40S ribosomal protein S19 (RPS19, P39019); 40S ribosomal protein S18 (RPS18, P62269); 40S ribosomal protein S17 (RPS17, P08708); 40S ribosomal protein S26 (RPS26, P62854); 40S ribosomal protein S25 (RPS25, P62851); 40S ribosomal protein S24 (RPS24, P62847); 40S ribosomal protein S6 (RPS6, P62753); 40S ribosomal protein S5 (RPS5, P46782); Receptor of activated protein C kinase 1 (RACK1, P63244); 40S ribosomal protein S4, X isoform (RPS4X, P62701); 40S ribosomal protein S3a (RPS3A, P61247); 40S ribosomal protein S3 (RPS3, P23396); 40S ribosomal protein S29 (RPS29, P62273); 40S ribosomal protein S28 (RPS28, P62857); 60S ribosomal protein L29 (RPL29, P47914); 60S ribosomal protein L22 (RPL22, P35268); 40S ribosomal protein S8 (RPS8, P62241); 40S ribosomal protein S7 (RPS7, P62081); 40S ribosomal protein SA (RPSA, P08865); 40S ribosomal protein S9 (RPS9, P46781)

Metabolites
Adenosine monophosphate; Adenosine triphosphate; L-Arginine; Pyrophosphate

Reactions
1. L-Arginine + tRNA(Arg) + Adenosine triphosphate => Adenosine monophosphate + L-Arginyl-tRNA(Arg) + Pyrophosphate; enzyme: Arginine--tRNA ligase, cytoplasmic (RARS1); in Cytoplasm
2. L-Arginyl-tRNA(Arg) + Large 60S Ribosomal Subunit (Homo sapiens)_Small 40S Ribosomal Subunit (Homo sapiens)_mRNA (RPL28, RPL23, RPL37A, RPL10, RPLP2, RPL27, RPL30, RPL13, RPL36A, RPL17, RPLP0, RPL11, RPL29, RPL6, RPL23A, RPL12, RPL4, RPL41, RPL8, RPL19, RPL14, RPL35A, RPL10A, RPL13A, RPL38, RPL5, RPL7, RPL15, RPL3, RPLP1, RPL31, RPL34, RPL26, RPL18, RPL37, RPL9, RPL18A, RPL22, RPL36, RPL24, UBA52, RPL35, RPL32, RPL21, RPL7A, RPL27A, RPL39, RACK1, RPS6, RPS8, RPS20, RPS27, FAU, RPS11, RPS23, RPS29, RPS15A, RPS17, RPS26, RPS3, RPS14, RPS12, RPS19, RPSA, RPS24, RPS4X, RPS7, RPS16, RPS28, RPS15, RPS9, RPS10, RPS21, RPS13, RPS3A, RPS18, RPS5, RPS2, RPS25) => L-Arginyl-tRNA(Arg)_Large 60S Ribosomal Subunit (Homo sapiens)_Small 40S Ribosomal Subunit (Homo sapiens)_mRNA (RPL28, RPL23, RPL37A, RPL10, RPLP2, RPL27, RPL30, RPL13, RPL36A, RPL17, RPLP0, RPL11, RPL29, RPL6, RPL23A, RPL12, RPL4, RPL41, RPL8, RPL19, RPL14, RPL35A, RPL10A, RPL13A, RPL38, RPL5, RPL7, RPL15, RPL3, RPLP1, RPL31, RPL34, RPL26, RPL18, RPL37, RPL9, RPL18A, RPL22, RPL36, RPL24, UBA52, RPL35, RPL32, RPL21, RPL7A, RPL27A, RPL39, RACK1, RPS6, RPS8, RPS20, RPS27, FAU, RPS11, RPS23, RPS29, RPS15A, RPS17, RPS26, RPS3, RPS14, RPS12, RPS19, RPSA, RPS24, RPS4X, RPS7, RPS16, RPS28, RPS15, RPS9, RPS10, RPS21, RPS13, RPS3A, RPS18, RPS5, RPS2, RPS25); in Cytoplasm

Linked pathways
Arginine and Proline Metabolism (SMP0000020) via L-Arginine

References
PMID 25288775, PMID 12962325, PMID 8706699, PMID 17443684, PMID 7590355, PMID 14702039, PMID 15461802, PMID 10591208, PMID 8268230, PMID 11875025, PMID 7772601